SynGO synapse annotation of Slc6a3
GO-CAM causal activity model. Organism: Rattus norvegicus.
Rationale: The dopamine transporter is an integral membrane protein of the postsynaptic membrane. Pre-embedding immunogold and immunoperoxidase labelling demonstrates DAT-immunoreactivity predominantly along the plasma membrane in dendrites and dendritic spines (Fig. 1-3). The majority of the DAT-immunoreactivity was localized to tyrosine-hydroxylase positive neurons. The DAT antiserum is a polyclonal antiserum directed against a synthetic peptide (aa42-59; LTNSTLINPPQTPVEAQE). The specificity of the antibody was demonstrated in a previous study (See reference 1). No KO-control.. Experimental description: Twelve adult male Sprague-Dawley rats (250-400 gm) were anesthetized...
Gene products: Slc6a3

Annotated activities:
1. activity of Slc6a3 [electron microscopy, immunodetection assay: PMID 8551328]
   occurs in: postsynaptic membrane (part of dopaminergic synapse (part of midbrain)) [PMID 8551328]